Regulog: NrdR - Various betaproteobacteria
Species: Various betaproteobacteria
Database: RegPrecise 3
Biological process: Deoxyribonucleotide biosynthesis
Effector: Deoxyribonucleotides
Regulator family: NrdR
Regulator type: Transcription factor
Regulation mode: repressor
Genomes: Thiobacillus denitrificans (2 genes); Azoarcus sp. EbN1 (1 genes); Neisseria meningitidis MC58 (5 genes); Dechloromonas aromatica RCB (1 genes); Thauera sp. MZ1T (1 genes); Nitrosomonas europaea ATCC 19718 (2 genes); Chromobacterium violaceum ATCC 12472 (7 genes); Methylobacillus flagellatus KT (5 genes); Nitrosospira multiformis ATCC 25196 (2 genes); Methylophilales bacterium HTCC2181 (1 genes); Laribacter hongkongensis HLHK9 (6 genes); Methylotenera mobilis JLW8 (4 genes)
Most common sites: CCACAAGATGTTGTGA, CTACTACATATAGTAC, ATCCACTATATTGTCT, GCACTATATCTAGTAG, CTACTACATGTAGTGC, ACACAATATATTGTGT

Regulated gene orthologs, most conserved first:
- nrdJa (Ribonucleotide reductase of class II (coenzyme B12-dependent) (EC 1.17.4.1)): 8 of 12 genomes (ebA4850, Daro_0964, Tmz1t_1360, CV1446, Mfla_2541, MB2181_01310, LHK_01596, Mmol_0049)
- nrdA (Ribonucleotide reductase of class Ia (aerobic), alpha subunit (EC 1.17.4.1)): 7 of 12 genomes (Tbd_1976, NMB1291, NE2423, CV2287, Nmul_A2468, LHK_01803, Mmol_1920)
- nrdB (Ribonucleotide reductase of class Ia (aerobic), beta subunit (EC 1.17.4.1)): 7 of 12 genomes (Tbd_1975, NMB1288, NE2422, CV2284, Nmul_A2469, LHK_01801, Mmol_1921)
- yfaE (Ferredoxin): 2 of 12 genomes (NMB1287, Mfla_1225)
- nrdD (Ribonucleotide reductase of class III (anaerobic), large subunit (EC 1.17.4.2)): 2 of 12 genomes (CV2412, LHK_02258)
- nrdG (Ribonucleotide reductase of class III (anaerobic), activating protein (EC 1.97.1.4)): 2 of 12 genomes (CV2413, LHK_02259)
- nrdJb (Ribonucleotide reductase of class II (coenzyme B12-dependent), alpha subunit (EC 1.17.4.1)): 2 of 12 genomes (Mfla_2542, Mmol_0050)
